(4S)-2,3-dehydroleucopelargonidin (cpd35860) in ModelSEED biochemistry

formula C15H11O6, charge -1, mass 286.24; SMILES [O-]C1=C(c2ccc(O)cc2)Oc2cc(O)cc(O)c2[C@@H]1O; InChIKey GMICVRNSOOSANN-ZDUSSCGKSA-M

Synonyms: (4S)-4,5,7-trihydroxy-2-(4-hydroxyphenyl)-4H-1-benzopyran-3-olate

MetaCyc CPD-19725; ChEBI 138950

Formed in:
- O2 + 2-Oxoglutarate + cis-3,4-Leucopelargonidin => H2O + CO2 + Succinate + H+ + (4S)-2,3-dehydroleucopelargonidin (rxn42594)
Consumed in:
- H+ + (4S)-2,3-dehydroleucopelargonidin <=> H2O + Pelargonidin (rxn42324)